Roles of accessory functions in retrohoming
Recruitment of host functions suggests a repair pathway for late steps in group II intron retrohoming. Dorie Smith, et al. Genes Dev. 2005 Oct 15;19(20):2477-2487. PMC1257402, F5

Roles of accessory functions in retrohoming. Facilitatory (+, teal) and inhibitory (-, red) functions are superimposed on a retrohoming pathway that is expanded from that in . The order of steps 5 and 6 is arbitrary. Accessory functions are labeled in black on a teal or red background, with implicated E. coli enzymes in white. Their putative sites of action are indicated by dotted lines, as described in the text. Three possible sites of DNA synthesis by the repair polymerases are encircled and enlarged on the left (a-c).

Candidate Homo sapiens genes, from OCR of the figure and alias matching: RNPC3, ERVW-4, ERVK-9, ERVK-11, ERVK-19, TENT4A
